Pathway figure: Effect of in vitro modulation of PmitoKATP on ΔΨ and reactive oxygen species (ROS) production
Paper: Modulation of Potassium Channel Activity in the Balance of ROS and ATP Production by Durum Wheat Mitochondria—An Amazing Defense Tool Against Hyperosmotic Stress. Daniela Trono, et al. Front Plant Sci. 2015;6:1072. PMC4664611, F2

Caption: Effect of in vitro modulation of PmitoKATP on ΔΨ and reactive oxygen species (ROS) production. (A) When ATP inhibits PmitoKATP and, as a consequence, the K+cycle due to the PmitoKATP-K+/H+ antiporter combined function, both high electrical membrane potential (ΔΨ) and high ROS production are observed. (B) On the contrary, in the presence of FFAs and their acyl-CoA derivatives, as well as of ROS, which activate PmitoKATP, K+cycle is activated and both low ΔΨ and low ROS production are observed. In isolated DWM the degree of PmitoKATP functioning is dependent on the balance among modulators; a fully opened channel may completely collapse ΔΨ and ROS production. The reducing equivalent flux through the respiratory chain to molecular oxygen and the coupled proton ejection into the intermembrane space are also indicated; + and – signs refer to ΔΨ. The continuous or dotted arrows refer to a more or less active pathway, respectively. SH2, reduced substrates; S, oxidized substrates; i.m.m., inner mitochondrial membrane.
